phosalone
Homo sapiens, Comparative Toxicogenomics Database, MeSH C003117

Phosalone results in increased activity of protein:
- NR1I3, RARA (PMID 20143881)

Phosalone results in decreased activity of protein:
- ABCB1 (PMID 21783720)

Phosalone metabolite results in decreased activity of protein:
- ACHE (PMID 33844597)

Interactions in context:
- Diazinon promotes the reaction [phosalone inhibits the reaction [ABCB1 protein results in increased transport of calcein AM]] (PMID 21783720)
- Diazinon promotes the reaction [phosalone results in decreased activity of ABCB1 protein] (PMID 21783720)
- Endosulfan inhibits the reaction [phosalone inhibits the reaction [ABCB1 protein results in increased transport of calcein AM]] (PMID 21783720)
- Endosulfan inhibits the reaction [phosalone results in decreased activity of ABCB1 protein] (PMID 21783720)
- [phosalone co-treated with Verapamil] inhibits the reaction [ABCB1 protein results in increased transport of calcein AM] (PMID 21783720)
- [phosalone co-treated with Verapamil] results in decreased activity of ABCB1 protein (PMID 21783720)
- phosalone inhibits the reaction [ABCB1 protein results in increased transport of calcein AM] (PMID 21783720)
- phosalone inhibits the reaction [Endosulfan inhibits the reaction [ABCB1 protein results in increased transport of calcein AM]] (PMID 21783720)
- phosalone inhibits the reaction [Endosulfan results in decreased activity of ABCB1 protein] (PMID 21783720)
- phosalone inhibits the reaction [propiconazole inhibits the reaction [ABCB1 protein results in increased transport of calcein AM]] (PMID 21783720)
- phosalone inhibits the reaction [propiconazole results in decreased activity of ABCB1 protein] (PMID 21783720)
- propiconazole inhibits the reaction [phosalone inhibits the reaction [ABCB1 protein results in increased transport of calcein AM]] (PMID 21783720)
- propiconazole inhibits the reaction [phosalone results in decreased activity of ABCB1 protein] (PMID 21783720)
- Dihydrotestosterone inhibits the reaction [phosalone results in increased activity of AR protein] (PMID 15064155)
- phosalone inhibits the reaction [[6-fluorotestosterone co-treated with Norgestrel] binds to and results in increased activity of AR protein] (PMID 33049310)
- [Omite co-treated with Diphenylamine co-treated with phosalone co-treated with Captan co-treated with N-dichlorofluoromethylthio-N',N'-dimethyl-N-p-tolylsulfamide] results in increased expression of CYP3A4 mRNA (PMID 25028461)
- phosalone binds to and results in increased activity of ESR1 protein (PMID 33049310)
- [Omite co-treated with Diphenylamine co-treated with phosalone co-treated with Captan co-treated with N-dichlorofluoromethylthio-N',N'-dimethyl-N-p-tolylsulfamide] results in increased activity of NR1I2 protein (PMID 25028461)
- phosalone binds to and results in increased activity of NR1I2 protein (PMID 21115097, 33049310)
- phosalone binds to and results in increased activity of PPARG protein (PMID 33049310)
